Organism: Homo sapiens
Assembly: Heteropentamer

Components:
- GABRG2 (Gamma-aminobutyric acid receptor subunit gamma-2, UniProt P18507), 1 copy
- GABRA2 (Gamma-aminobutyric acid receptor subunit alpha-2, UniProt P47869), 2 copies
- GABRB2 (Gamma-aminobutyric acid receptor subunit beta-2, UniProt P47870), 2 copies

Ligands: Benzodiazepines (CHEBI:22720); ineffective without the presence of GABA.; Gamma-aminobutyric acid (CHEBI:16865)
Disease: Implicated in a variety of neurological and neuropsychiatric disorders resulting from the dysregulation of GABAergic synapses, including epilepsy, eating disorders, autism and bipolar disorders.
Rhea reactions: RHEA:29823
ChEMBL targets: CHEMBL2111413
Evidence: biological system reconstruction evidence based on paralogy evidence used in manual assertion (ECO:0005546)
References: PMID 29950725, PMID 34417930, PMID 35355020, PMID 18790874

Complex: GABA-A receptor, alpha2-beta2-gamma2
Complex Portal accession: CPX-8577
Also called: GABA-A (a2-b2-g2) receptor; GABRA2-GABRB2-GABRG2 receptor; GABA-A alpha2-beta2-gamma2 receptor; Gamma-aminobutyric acid (GABA-A) receptor

Ligand-gated chloride channel which acts as the main driver of fast inhibitory neurotransmission in the nervous system. GABA (CHEBI:16865), the major inhibitory neurotransmitter in the vertebrate brain, mediates neuronal inhibition by binding to the GABA/benzodiazepine receptor and opening a chloride ion-selective pore. GABA-A receptors assemble in specific combinations of receptor subunits from a pool of nineteen in a cell-type specific manner, giving rise to receptors with distinct distributions and functions in both physiological and disease states. Their many allosteric sites, which bind compounds with anticonvulsant, anti-anxiety, analgesic, sedative and anaesthetic properties make GABA-A receptors attractive drug targets.

Properties: Most GABAA receptors contain one type of alpha and beta subunit, and a single gamma polypeptide in a ratio of 2:2:1; GABA-A receptor, alpha2-beta2-gamma2 (a2b2g2) assembly is thought to contain 2 x a2, 2 x b2 and 1 x g2 subunits, arranged around a central chloride ion channel in a symmetrical fashion. Neurotransmitter binding site is typically at the extracellular interface between two neighboring subunits, where the principal face (+) is made up of three loops (A, B, and C), and the complementary face (-) of three beta-strands and one loop (D, E, F, or G). Binding sites for GABA and benzodiazepine are thought to be at the b2+/a2- and a2+/g2- at the principal and complementary interfaces, respectively. Receptor components comprise an extracellular domain (ECD) rich in beta-sheets, a transmembrane domain (TMD) consisting of four alpha helices, and two intracellular, unstructured loops; a short M1-2 and a longer M3-4 loop, connecting the alpha-helices. The ECDs harbor the sites for the natural agonist GABA and drugs, such as benzodiazepines, while the TMD hosts the binding site for allosteric modulators such as endogenous neurosteroids.

Gene Ontology: GABA-A receptor activity (GO:0004890); chloride channel activity (GO:0005254); gamma-aminobutyric acid signaling pathway (GO:0007214); neurotransmitter receptor activity (GO:0030594); GABA-A receptor complex (GO:1902711)